LncRNA Gm26917 regulates inflammatory response in macrophages by enhancing Annexin A1 ubiquitination in LPS-induced acute liver injury
LncRNA Gm26917 regulates inflammatory response in macrophages by enhancing Annexin A1 ubiquitination in LPS-induced acute liver injury. Qing Zhao, et al. Front Pharmacol. 2022;13:975250. PMC9663662, F7

Schematic of the molecular mechanisms of Gm26917 roles in LPS-induced inflammation in macrophages. LPS challenge induces the expression of FOXM1, a transcriptional activator. FOXM1 binds to the promoter region of Gm26917 and alters the expression of Gm26917 after LPS treatment. Gm26917 specifically promotes K6-, K11-, K27-, K33- and K63-linked polyubiquitylation of ANXA1, which can enhance its interaction with NEMO and eventually activate the NF-κB signaling pathway. In this way, Gm26917 can regulate macrophage immune responses in LPS-induced acute liver injury.

Candidate Mus musculus genes, from OCR of the figure and alias matching: Tlr4, Gm26917, Foxm1
